rhto: Reactions with no subsystem (part 3 of 20)
Organism: Rhodotorula toruloides
2946 reactions and 324 genes.

341. 1-acyl-sn-glycerol-3-phosphate acyltransferase (1-18:2, 2-18:1), lipid particle (t_0205)
   1-acyl-sn-glycerol 3-phosphate (18:2) + oleoyl-CoA => phosphatidate (1-18:2, 2-18:1) + CoA  (lipid particle)
   Genes: RHTO_06718

342. phosphatidate (1-18:2, 2-18:1) transport, lipid particle-ER membrane (t_1206)
   phosphatidate (1-18:2, 2-18:1) [lipid particle] <=> phosphatidate (1-18:2, 2-18:1) [endoplasmic reticulum membrane]

343. PA phosphatase (1-18:2, 2-18:1), ER membrane (t_0214)
   phosphatidate (1-18:2, 2-18:1) + H2O => diglyceride (1-18:2, 2-18:1) + phosphate  (endoplasmic reticulum membrane)
   Genes: RHTO_04894

344. diacylglycerol acyltransferase (1-18:2, 2-18:1, 3-16:0), ER membrane (t_0232)
   diglyceride (1-18:2, 2-18:1) + palmitoyl-CoA => triglyceride (1-18:2, 2-18:1, 3-16:0) + CoA  (endoplasmic reticulum membrane)
   Genes: RHTO_00726 or RHTO_01962

345. PE (1-16:0, 2-18:1) diacylglycerol (1-18:2, 2-18:1) acyltransferase, ER membrane (t_0700)
   diglyceride (1-18:2, 2-18:1) + phosphatidylethanolamine (1-16:0, 2-18:1) <=> triglyceride (1-18:2, 2-18:1, 3-16:0) + 1-acylglycerophosphoethanolamine (18:1)  (endoplasmic reticulum membrane)
   Genes: RHTO_01945

346. PC (1-16:0, 2-18:1) diacylglycerol (1-18:2, 2-18:1) acyltransferase, ER membrane (t_0747)
   diglyceride (1-18:2, 2-18:1) + phosphatidylcholine (1-16:0, 2-18:1) <=> triglyceride (1-18:2, 2-18:1, 3-16:0) + 1-acylglycerophosphocholine (18:1)  (endoplasmic reticulum membrane)
   Genes: RHTO_01945

347. TAG (1-18:2, 2-18:1, 3-16:0) transport, ER membrane-lipid particle (t_1159)
   triglyceride (1-18:2, 2-18:1, 3-16:0) [endoplasmic reticulum membrane] <=> triglyceride (1-18:2, 2-18:1, 3-16:0) [lipid particle]

348. TAG lipase (1-18:2, 2-18:1, 3-16:0), lipid particle (t_1009)
   triglyceride (1-18:2, 2-18:1, 3-16:0) + H2O => diglyceride (1-18:2, 2-18:1) + H+ + palmitate  (lipid particle)
   Genes: RHTO_00361

349. diacylglycerol acyltransferase (1-18:2, 2-18:1, 3-16:0), lipid particle (t_0257)
   diglyceride (1-18:2, 2-18:1) + palmitoyl-CoA => triglyceride (1-18:2, 2-18:1, 3-16:0) + CoA  (lipid particle)
   Genes: RHTO_01962

350. diacylglycerol acyltransferase (1-18:2, 2-18:1, 3-18:0), lipid particle (t_0266)
   diglyceride (1-18:2, 2-18:1) + stearoyl-CoA => triglyceride (1-18:2, 2-18:1, 3-18:0) + CoA  (lipid particle)
   Genes: RHTO_01962

351. TAG lipase (1-18:2, 2-18:1, 3-18:0), lipid particle (t_1020)
   triglyceride (1-18:2, 2-18:1, 3-18:0) + H2O => diglyceride (1-18:2, 2-18:1) + H+ + stearate  (lipid particle)
   Genes: RHTO_00361

352. diacylglycerol acyltransferase (1-18:2, 2-18:1, 3-18:1), lipid particle (t_0273)
   diglyceride (1-18:2, 2-18:1) + oleoyl-CoA => triglyceride (1-18:2, 2-18:1, 3-18:1) + CoA  (lipid particle)
   Genes: RHTO_01962

353. TAG lipase (1-18:2, 2-18:1, 3-18:1), lipid particle (t_1028)
   triglyceride (1-18:2, 2-18:1, 3-18:1) + H2O => diglyceride (1-18:2, 2-18:1) + H+ + oleate  (lipid particle)
   Genes: RHTO_00361

354. DAG lipase (1-18:2, 2-18:1), lipid particle (t_1040)
   diglyceride (1-18:2, 2-18:1) + H2O => 1-monoglyceride (18:2) + H+ + oleate  (lipid particle)
   Genes: RHTO_00361

355. 1-monoglyceride (18:2) transport, lipid particle-cytosol (t_1436)
   1-monoglyceride (18:2) [lipid particle] <=> 1-monoglyceride (18:2) [cytoplasm]

356. 1-monoglyceride (18:2) transport, mitochondrion-cytosol (t_1441)
   1-monoglyceride (18:2) [mitochondrion] <=> 1-monoglyceride (18:2) [cytoplasm]

357. 1-monoglyceride (18:2) SLIME rxn (t_1648)
   1-monoglyceride (18:2) [lipid particle] => 0.35452 1-monoglyceride backbone [lipid particle] + 0.28044 C18:2 chain [cytoplasm]

358. lipid chain pseudoreaction (r_4065)
   0.0275236 C18:2 chain + 0.0138683 C18:3 chain + 0.0194873 C16:0 chain + 0.00113528 C16:1 chain + 0.00918547 C18:0 chain + 0.0434472 C18:1 chain => lipid chain  (cytoplasm)
   Note: Modeling reaction

359. octadecenoate (n-C18:1) transport, cytoplasm-lipid particle (r_3574)
   oleate [cytoplasm] <=> oleate [lipid particle]
   Note: Modeling reaction required for intercellular transport, gene unknown

360. diglyceride (1-18:2, 2-18:1) transport, cytoplasm-lipid particle (t_1094)
   diglyceride (1-18:2, 2-18:1) [cytoplasm] <=> diglyceride (1-18:2, 2-18:1) [lipid particle]

361. TAG (1-18:2, 2-18:1, 3-18:1) transport, ER membrane-lipid particle (t_1175)
   triglyceride (1-18:2, 2-18:1, 3-18:1) [endoplasmic reticulum membrane] <=> triglyceride (1-18:2, 2-18:1, 3-18:1) [lipid particle]

362. octadecanoate (n-C18:0) transport, cytoplasm-lipid particle (r_3573)
   stearate [cytoplasm] <=> stearate [lipid particle]
   Note: Modeling reaction required for intercellular transport, gene unknown

363. TAG (1-18:2, 2-18:1, 3-18:0) transport, ER membrane-lipid particle (t_1168)
   triglyceride (1-18:2, 2-18:1, 3-18:0) [endoplasmic reticulum membrane] <=> triglyceride (1-18:2, 2-18:1, 3-18:0) [lipid particle]

364. hexadecanoate (n-C16:0) transport, cytoplasm-lipid particle (r_3571)
   palmitate [cytoplasm] <=> palmitate [lipid particle]
   Note: Modeling reaction required for intercellular transport, gene unknown

365. 1-acylglycerophosphocholine (18:1) transport, ER membrane-lipid particle (r_3750)
   1-acylglycerophosphocholine (18:1) [endoplasmic reticulum membrane] <=> 1-acylglycerophosphocholine (18:1) [lipid particle]
   Note: Modeling reaction required for intercellular transport, gene unknown

366. PC (1-16:0, 2-18:1) diacylglycerol (1-18:3, 2-18:1) acyltransferase, ER membrane (t_0748)
   diglyceride (1-18:3, 2-18:1) + phosphatidylcholine (1-16:0, 2-18:1) <=> triglyceride (1-18:3, 2-18:1, 3-16:0) + 1-acylglycerophosphocholine (18:1)  (endoplasmic reticulum membrane)
   Genes: RHTO_01945

367. PE (1-16:0, 2-18:1) diacylglycerol (1-18:3, 2-18:1) acyltransferase, ER membrane (t_0701)
   diglyceride (1-18:3, 2-18:1) + phosphatidylethanolamine (1-16:0, 2-18:1) <=> triglyceride (1-18:3, 2-18:1, 3-16:0) + 1-acylglycerophosphoethanolamine (18:1)  (endoplasmic reticulum membrane)
   Genes: RHTO_01945

368. TAG (1-18:3, 2-18:1, 3-16:0) transport, ER membrane-lipid particle (t_1160)
   triglyceride (1-18:3, 2-18:1, 3-16:0) [endoplasmic reticulum membrane] <=> triglyceride (1-18:3, 2-18:1, 3-16:0) [lipid particle]

369. TAG lipase (1-18:3, 2-18:1, 3-16:0), lipid particle (t_1010)
   triglyceride (1-18:3, 2-18:1, 3-16:0) + H2O => diglyceride (1-18:3, 2-18:1) + H+ + palmitate  (lipid particle)
   Genes: RHTO_00361

370. diacylglycerol acyltransferase (1-18:3, 2-18:1, 3-16:0), lipid particle (t_0258)
   diglyceride (1-18:3, 2-18:1) + palmitoyl-CoA => triglyceride (1-18:3, 2-18:1, 3-16:0) + CoA  (lipid particle)
   Genes: RHTO_01962

371. diacylglycerol acyltransferase (1-18:3, 2-18:1, 3-18:0), lipid particle (t_0267)
   diglyceride (1-18:3, 2-18:1) + stearoyl-CoA => triglyceride (1-18:3, 2-18:1, 3-18:0) + CoA  (lipid particle)
   Genes: RHTO_01962

372. TAG lipase (1-18:3, 2-18:1, 3-18:0), lipid particle (t_1021)
   triglyceride (1-18:3, 2-18:1, 3-18:0) + H2O => diglyceride (1-18:3, 2-18:1) + H+ + stearate  (lipid particle)
   Genes: RHTO_00361

373. diacylglycerol acyltransferase (1-18:3, 2-18:1, 3-18:1), lipid particle (t_0274)
   diglyceride (1-18:3, 2-18:1) + oleoyl-CoA => triglyceride (1-18:3, 2-18:1, 3-18:1) + CoA  (lipid particle)
   Genes: RHTO_01962

374. TAG lipase (1-18:3, 2-18:1, 3-18:1), lipid particle (t_1029)
   triglyceride (1-18:3, 2-18:1, 3-18:1) + H2O => diglyceride (1-18:3, 2-18:1) + H+ + oleate  (lipid particle)
   Genes: RHTO_00361

375. DAG lipase (1-18:3, 2-18:1), lipid particle (t_1041)
   diglyceride (1-18:3, 2-18:1) + H2O => 1-monoglyceride (18:3) + H+ + oleate  (lipid particle)
   Genes: RHTO_00361

376. 1-monoglyceride (18:3) transport, lipid particle-cytosol (t_1437)
   1-monoglyceride (18:3) [lipid particle] <=> 1-monoglyceride (18:3) [cytoplasm]

377. 1-monoglyceride (18:3) transport, mitochondrion-cytosol (t_1442)
   1-monoglyceride (18:3) [mitochondrion] <=> 1-monoglyceride (18:3) [cytoplasm]

378. 1-monoglyceride (18:3) SLIME rxn (t_1649)
   1-monoglyceride (18:3) [lipid particle] => 0.35251 1-monoglyceride backbone [lipid particle] + 0.27843 C18:3 chain [cytoplasm]

379. diglyceride (1-18:3, 2-18:1) transport, cytoplasm-lipid particle (t_1095)
   diglyceride (1-18:3, 2-18:1) [cytoplasm] <=> diglyceride (1-18:3, 2-18:1) [lipid particle]

380. TAG (1-18:3, 2-18:1, 3-18:1) transport, ER membrane-lipid particle (t_1176)
   triglyceride (1-18:3, 2-18:1, 3-18:1) [endoplasmic reticulum membrane] <=> triglyceride (1-18:3, 2-18:1, 3-18:1) [lipid particle]

381. TAG (1-18:3, 2-18:1, 3-18:0) transport, ER membrane-lipid particle (t_1169)
   triglyceride (1-18:3, 2-18:1, 3-18:0) [endoplasmic reticulum membrane] <=> triglyceride (1-18:3, 2-18:1, 3-18:0) [lipid particle]

382. 1-acylglycerophosphoethanolamine (18:1) transport, ER membrane-lipid particle (r_3754)
   1-acylglycerophosphoethanolamine (18:1) [endoplasmic reticulum membrane] <=> 1-acylglycerophosphoethanolamine (18:1) [lipid particle]
   Note: Modeling reaction required for intercellular transport, gene unknown

383. lysoPE (1-18:1) oleoyl-CoA acyltransferase, lipid particle (r_3315)
   oleoyl-CoA + 1-acylglycerophosphoethanolamine (18:1) => CoA + phosphatidylethanolamine (1-18:1, 2-18:1)  (lipid particle)
   Genes: RHTO_07037

384. PE phospholipase A2 (1-18:1, 2-18:1), lipid particle (r_3331)
   H2O + phosphatidylethanolamine (1-18:1, 2-18:1) => H+ + oleate + 1-acylglycerophosphoethanolamine (18:1)  (lipid particle)
   Genes: RHTO_07034

385. phosphatidylethanolamine (1-18:1, 2-18:1) transport, ER membrane-lipid particle (r_3746)
   phosphatidylethanolamine (1-18:1, 2-18:1) [endoplasmic reticulum membrane] <=> phosphatidylethanolamine (1-18:1, 2-18:1) [lipid particle]
   Note: Modeling reaction required for intercellular transport, gene unknown

386. PE (1-16:0, 2-18:1) diacylglycerol (1-16:0, 2-18:2) acyltransferase, ER membrane (t_0702)
   diglyceride (1-16:0, 2-18:2) + phosphatidylethanolamine (1-16:0, 2-18:1) <=> triglyceride (1-16:0, 2-18:2, 3-16:0) + 1-acylglycerophosphoethanolamine (18:1)  (endoplasmic reticulum membrane)
   Genes: RHTO_01945

387. PE (1-16:0, 2-18:2) diacylglycerol (1-16:0, 2-18:2) acyltransferase, ER membrane (t_0725)
   diglyceride (1-16:0, 2-18:2) + phosphatidylethanolamine (1-16:0, 2-18:2) <=> triglyceride (1-16:0, 2-18:2, 3-16:0) + 1-acylglycerophosphoethanolamine (18:2)  (endoplasmic reticulum membrane)
   Genes: RHTO_01945

388. PC (1-16:0, 2-18:1) diacylglycerol (1-16:0, 2-18:2) acyltransferase, ER membrane (t_0749)
   diglyceride (1-16:0, 2-18:2) + phosphatidylcholine (1-16:0, 2-18:1) <=> triglyceride (1-16:0, 2-18:2, 3-16:0) + 1-acylglycerophosphocholine (18:1)  (endoplasmic reticulum membrane)
   Genes: RHTO_01945

389. PC (1-16:0, 2-18:2) diacylglycerol (1-16:0, 2-18:2) acyltransferase, ER membrane (t_0772)
   diglyceride (1-16:0, 2-18:2) + phosphatidylcholine (1-16:0, 2-18:2) <=> triglyceride (1-16:0, 2-18:2, 3-16:0) + 1-acylglycerophosphocholine (18:2)  (endoplasmic reticulum membrane)
   Genes: RHTO_01945

390. TAG (1-16:0, 2-18:2, 3-16:0) transport, ER membrane-lipid particle (t_1161)
   triglyceride (1-16:0, 2-18:2, 3-16:0) [endoplasmic reticulum membrane] <=> triglyceride (1-16:0, 2-18:2, 3-16:0) [lipid particle]

391. TAG lipase (1-16:0, 2-18:2, 3-16:0), lipid particle (t_1011)
   triglyceride (1-16:0, 2-18:2, 3-16:0) + H2O => diglyceride (1-16:0, 2-18:2) + H+ + palmitate  (lipid particle)
   Genes: RHTO_00361

392. diacylglycerol acyltransferase (1-16:0, 2-18:2, 3-16:0), lipid particle (t_0259)
   diglyceride (1-16:0, 2-18:2) + palmitoyl-CoA => triglyceride (1-16:0, 2-18:2, 3-16:0) + CoA  (lipid particle)
   Genes: RHTO_01962

393. DAG lipase (1-16:0, 2-18:2), lipid particle (t_1042)
   diglyceride (1-16:0, 2-18:2) + H2O => linoleate + H+ + 1-monoglyceride (16:0)  (lipid particle)
   Genes: RHTO_00361

394. 1-monoglyceride (16:0) transport, lipid particle-cytosol (t_1433)
   1-monoglyceride (16:0) [lipid particle] <=> 1-monoglyceride (16:0) [cytoplasm]

395. 1-monoglyceride (16:0) transport, mitochondrion-cytosol (t_1438)
   1-monoglyceride (16:0) [mitochondrion] <=> 1-monoglyceride (16:0) [cytoplasm]

396. 1-monoglyceride (16:0) SLIME rxn (t_1645)
   1-monoglyceride (16:0) [lipid particle] => 0.3305 1-monoglyceride backbone [lipid particle] + 0.25642 C16:0 chain [cytoplasm]

397. diglyceride (1-16:0, 2-18:2) transport, cytoplasm-lipid particle (t_1096)
   diglyceride (1-16:0, 2-18:2) [cytoplasm] <=> diglyceride (1-16:0, 2-18:2) [lipid particle]

398. PC (1-16:0, 2-18:2) diacylglycerol (1-18:0, 2-18:2) acyltransferase, ER membrane (t_0773)
   diglyceride (1-18:0, 2-18:2) + phosphatidylcholine (1-16:0, 2-18:2) <=> triglyceride (1-18:0, 2-18:2, 3-16:0) + 1-acylglycerophosphocholine (18:2)  (endoplasmic reticulum membrane)
   Genes: RHTO_01945

399. PE (1-16:0, 2-18:1) diacylglycerol (1-18:0, 2-18:2) acyltransferase, ER membrane (t_0703)
   diglyceride (1-18:0, 2-18:2) + phosphatidylethanolamine (1-16:0, 2-18:1) <=> triglyceride (1-18:0, 2-18:2, 3-16:0) + 1-acylglycerophosphoethanolamine (18:1)  (endoplasmic reticulum membrane)
   Genes: RHTO_01945

400. PE (1-16:0, 2-18:2) diacylglycerol (1-18:0, 2-18:2) acyltransferase, ER membrane (t_0726)
   diglyceride (1-18:0, 2-18:2) + phosphatidylethanolamine (1-16:0, 2-18:2) <=> triglyceride (1-18:0, 2-18:2, 3-16:0) + 1-acylglycerophosphoethanolamine (18:2)  (endoplasmic reticulum membrane)
   Genes: RHTO_01945

401. PC (1-16:0, 2-18:1) diacylglycerol (1-18:0, 2-18:2) acyltransferase, ER membrane (t_0750)
   diglyceride (1-18:0, 2-18:2) + phosphatidylcholine (1-16:0, 2-18:1) <=> triglyceride (1-18:0, 2-18:2, 3-16:0) + 1-acylglycerophosphocholine (18:1)  (endoplasmic reticulum membrane)
   Genes: RHTO_01945

402. TAG (1-18:0, 2-18:2, 3-16:0) transport, ER membrane-lipid particle (t_1162)
   triglyceride (1-18:0, 2-18:2, 3-16:0) [endoplasmic reticulum membrane] <=> triglyceride (1-18:0, 2-18:2, 3-16:0) [lipid particle]

403. TAG lipase (1-18:0, 2-18:2, 3-16:0), lipid particle (t_1012)
   triglyceride (1-18:0, 2-18:2, 3-16:0) + H2O => diglyceride (1-18:0, 2-18:2) + H+ + palmitate  (lipid particle)
   Genes: RHTO_00361

404. diacylglycerol acyltransferase (1-18:0, 2-18:2, 3-16:0), lipid particle (t_0260)
   diglyceride (1-18:0, 2-18:2) + palmitoyl-CoA => triglyceride (1-18:0, 2-18:2, 3-16:0) + CoA  (lipid particle)
   Genes: RHTO_01962

405. diacylglycerol acyltransferase (1-18:0, 2-18:2, 3-18:0), lipid particle (t_0268)
   diglyceride (1-18:0, 2-18:2) + stearoyl-CoA => triglyceride (1-18:0, 2-18:2, 3-18:0) + CoA  (lipid particle)
   Genes: RHTO_01962

406. TAG lipase (1-18:0, 2-18:2, 3-18:0), lipid particle (t_1022)
   triglyceride (1-18:0, 2-18:2, 3-18:0) + H2O => diglyceride (1-18:0, 2-18:2) + H+ + stearate  (lipid particle)
   Genes: RHTO_00361

407. DAG lipase (1-18:0, 2-18:2), lipid particle (t_1043)
   diglyceride (1-18:0, 2-18:2) + H2O => linoleate + H+ + 1-monoglyceride (18:0)  (lipid particle)
   Genes: RHTO_00361

408. 1-monoglyceride (18:0) transport, lipid particle-cytosol (t_1434)
   1-monoglyceride (18:0) [lipid particle] <=> 1-monoglyceride (18:0) [cytoplasm]

409. 1-monoglyceride (18:0) transport, mitochondrion-cytosol (t_1439)
   1-monoglyceride (18:0) [mitochondrion] <=> 1-monoglyceride (18:0) [cytoplasm]

410. 1-monoglyceride (18:0) SLIME rxn (t_1646)
   1-monoglyceride (18:0) [lipid particle] => 0.35856 1-monoglyceride backbone [lipid particle] + 0.28448 C18:0 chain [cytoplasm]

411. diglyceride (1-18:0, 2-18:2) transport, cytoplasm-lipid particle (t_1097)
   diglyceride (1-18:0, 2-18:2) [cytoplasm] <=> diglyceride (1-18:0, 2-18:2) [lipid particle]

412. TAG (1-18:0, 2-18:2, 3-18:0) transport, ER membrane-lipid particle (t_1170)
   triglyceride (1-18:0, 2-18:2, 3-18:0) [endoplasmic reticulum membrane] <=> triglyceride (1-18:0, 2-18:2, 3-18:0) [lipid particle]

413. PC (1-16:0, 2-18:1) diacylglycerol (1-18:2, 2-18:2) acyltransferase, ER membrane (t_0751)
   diglyceride (1-18:2, 2-18:2) + phosphatidylcholine (1-16:0, 2-18:1) <=> triglyceride (1-18:2, 2-18:2, 3-16:0) + 1-acylglycerophosphocholine (18:1)  (endoplasmic reticulum membrane)
   Genes: RHTO_01945

414. PE (1-16:0, 2-18:1) diacylglycerol (1-18:2, 2-18:2) acyltransferase, ER membrane (t_0704)
   diglyceride (1-18:2, 2-18:2) + phosphatidylethanolamine (1-16:0, 2-18:1) <=> triglyceride (1-18:2, 2-18:2, 3-16:0) + 1-acylglycerophosphoethanolamine (18:1)  (endoplasmic reticulum membrane)
   Genes: RHTO_01945

415. PE (1-16:0, 2-18:2) diacylglycerol (1-18:2, 2-18:2) acyltransferase, ER membrane (t_0727)
   diglyceride (1-18:2, 2-18:2) + phosphatidylethanolamine (1-16:0, 2-18:2) <=> triglyceride (1-18:2, 2-18:2, 3-16:0) + 1-acylglycerophosphoethanolamine (18:2)  (endoplasmic reticulum membrane)
   Genes: RHTO_01945

416. PC (1-16:0, 2-18:2) diacylglycerol (1-18:2, 2-18:2) acyltransferase, ER membrane (t_0774)
   diglyceride (1-18:2, 2-18:2) + phosphatidylcholine (1-16:0, 2-18:2) <=> triglyceride (1-18:2, 2-18:2, 3-16:0) + 1-acylglycerophosphocholine (18:2)  (endoplasmic reticulum membrane)
   Genes: RHTO_01945

417. TAG (1-18:2, 2-18:2, 3-16:0) transport, ER membrane-lipid particle (t_1163)
   triglyceride (1-18:2, 2-18:2, 3-16:0) [endoplasmic reticulum membrane] <=> triglyceride (1-18:2, 2-18:2, 3-16:0) [lipid particle]

418. TAG lipase (1-18:2, 2-18:2, 3-16:0), lipid particle (t_1013)
   triglyceride (1-18:2, 2-18:2, 3-16:0) + H2O => diglyceride (1-18:2, 2-18:2) + H+ + palmitate  (lipid particle)
   Genes: RHTO_00361

419. diacylglycerol acyltransferase (1-18:2, 2-18:2, 3-16:0), lipid particle (t_0261)
   diglyceride (1-18:2, 2-18:2) + palmitoyl-CoA => triglyceride (1-18:2, 2-18:2, 3-16:0) + CoA  (lipid particle)
   Genes: RHTO_01962

420. diacylglycerol acyltransferase (1-18:2, 2-18:2, 3-18:0), lipid particle (t_0269)
   diglyceride (1-18:2, 2-18:2) + stearoyl-CoA => triglyceride (1-18:2, 2-18:2, 3-18:0) + CoA  (lipid particle)
   Genes: RHTO_01962

421. TAG lipase (1-18:2, 2-18:2, 3-18:0), lipid particle (t_1023)
   triglyceride (1-18:2, 2-18:2, 3-18:0) + H2O => diglyceride (1-18:2, 2-18:2) + H+ + stearate  (lipid particle)
   Genes: RHTO_00361

422. diacylglycerol acyltransferase (1-18:2, 2-18:2, 3-18:1), lipid particle (t_0275)
   diglyceride (1-18:2, 2-18:2) + oleoyl-CoA => triglyceride (1-18:2, 2-18:2, 3-18:1) + CoA  (lipid particle)
   Genes: RHTO_01962

423. TAG lipase (1-18:2, 2-18:2, 3-18:1), lipid particle (t_1030)
   triglyceride (1-18:2, 2-18:2, 3-18:1) + H2O => diglyceride (1-18:2, 2-18:2) + H+ + oleate  (lipid particle)
   Genes: RHTO_00361

424. diacylglycerol acyltransferase (1-18:2, 2-18:2, 3-18:2), lipid particle (t_0278)
   linoleoyl-CoA + diglyceride (1-18:2, 2-18:2) => triglyceride (1-18:2, 2-18:2, 3-18:2) + CoA  (lipid particle)
   Genes: RHTO_01962

425. DAG lipase (1-18:2, 2-18:2), lipid particle (t_1044)
   diglyceride (1-18:2, 2-18:2) + H2O => linoleate + 1-monoglyceride (18:2) + H+  (lipid particle)
   Genes: RHTO_00361

426. diglyceride (1-18:2, 2-18:2) transport, cytoplasm-lipid particle (t_1098)
   diglyceride (1-18:2, 2-18:2) [cytoplasm] <=> diglyceride (1-18:2, 2-18:2) [lipid particle]

427. TAG (1-18:2, 2-18:2, 3-18:1) transport, ER membrane-lipid particle (t_1177)
   triglyceride (1-18:2, 2-18:2, 3-18:1) [endoplasmic reticulum membrane] <=> triglyceride (1-18:2, 2-18:2, 3-18:1) [lipid particle]

428. TAG (1-18:2, 2-18:2, 3-18:0) transport, ER membrane-lipid particle (t_1171)
   triglyceride (1-18:2, 2-18:2, 3-18:0) [endoplasmic reticulum membrane] <=> triglyceride (1-18:2, 2-18:2, 3-18:0) [lipid particle]

429. PC (1-16:0, 2-18:2) diacylglycerol (1-18:3, 2-18:2) acyltransferase, ER membrane (t_0775)
   diglyceride (1-18:3, 2-18:2) + phosphatidylcholine (1-16:0, 2-18:2) <=> triglyceride (1-18:3, 2-18:2, 3-16:0) + 1-acylglycerophosphocholine (18:2)  (endoplasmic reticulum membrane)
   Genes: RHTO_01945

430. PE (1-16:0, 2-18:1) diacylglycerol (1-18:3, 2-18:2) acyltransferase, ER membrane (t_0705)
   diglyceride (1-18:3, 2-18:2) + phosphatidylethanolamine (1-16:0, 2-18:1) <=> triglyceride (1-18:3, 2-18:2, 3-16:0) + 1-acylglycerophosphoethanolamine (18:1)  (endoplasmic reticulum membrane)
   Genes: RHTO_01945

431. PE (1-16:0, 2-18:2) diacylglycerol (1-18:3, 2-18:2) acyltransferase, ER membrane (t_0728)
   diglyceride (1-18:3, 2-18:2) + phosphatidylethanolamine (1-16:0, 2-18:2) <=> triglyceride (1-18:3, 2-18:2, 3-16:0) + 1-acylglycerophosphoethanolamine (18:2)  (endoplasmic reticulum membrane)
   Genes: RHTO_01945

432. PC (1-16:0, 2-18:1) diacylglycerol (1-18:3, 2-18:2) acyltransferase, ER membrane (t_0752)
   diglyceride (1-18:3, 2-18:2) + phosphatidylcholine (1-16:0, 2-18:1) <=> triglyceride (1-18:3, 2-18:2, 3-16:0) + 1-acylglycerophosphocholine (18:1)  (endoplasmic reticulum membrane)
   Genes: RHTO_01945

433. TAG (1-18:3, 2-18:2, 3-16:0) transport, ER membrane-lipid particle (t_1164)
   triglyceride (1-18:3, 2-18:2, 3-16:0) [endoplasmic reticulum membrane] <=> triglyceride (1-18:3, 2-18:2, 3-16:0) [lipid particle]

434. TAG lipase (1-18:3, 2-18:2, 3-16:0), lipid particle (t_1014)
   triglyceride (1-18:3, 2-18:2, 3-16:0) + H2O => diglyceride (1-18:3, 2-18:2) + H+ + palmitate  (lipid particle)
   Genes: RHTO_00361

435. diacylglycerol acyltransferase (1-18:3, 2-18:2, 3-16:0), lipid particle (t_0262)
   diglyceride (1-18:3, 2-18:2) + palmitoyl-CoA => triglyceride (1-18:3, 2-18:2, 3-16:0) + CoA  (lipid particle)
   Genes: RHTO_01962

436. diacylglycerol acyltransferase (1-18:3, 2-18:2, 3-18:0), lipid particle (t_0270)
   diglyceride (1-18:3, 2-18:2) + stearoyl-CoA => triglyceride (1-18:3, 2-18:2, 3-18:0) + CoA  (lipid particle)
   Genes: RHTO_01962

437. TAG lipase (1-18:3, 2-18:2, 3-18:0), lipid particle (t_1024)
   triglyceride (1-18:3, 2-18:2, 3-18:0) + H2O => diglyceride (1-18:3, 2-18:2) + H+ + stearate  (lipid particle)
   Genes: RHTO_00361

438. diacylglycerol acyltransferase (1-18:3, 2-18:2, 3-18:1), lipid particle (t_0276)
   diglyceride (1-18:3, 2-18:2) + oleoyl-CoA => triglyceride (1-18:3, 2-18:2, 3-18:1) + CoA  (lipid particle)
   Genes: RHTO_01962

439. TAG lipase (1-18:3, 2-18:2, 3-18:1), lipid particle (t_1031)
   triglyceride (1-18:3, 2-18:2, 3-18:1) + H2O => diglyceride (1-18:3, 2-18:2) + H+ + oleate  (lipid particle)
   Genes: RHTO_00361

440. diacylglycerol acyltransferase (1-18:3, 2-18:2, 3-18:2), lipid particle (t_0279)
   linoleoyl-CoA + diglyceride (1-18:3, 2-18:2) => triglyceride (1-18:3, 2-18:2, 3-18:2) + CoA  (lipid particle)
   Genes: RHTO_01962

441. TAG lipase (1-18:3, 2-18:2, 3-18:2), lipid particle (t_1034)
   triglyceride (1-18:3, 2-18:2, 3-18:2) + H2O => linoleate + diglyceride (1-18:3, 2-18:2) + H+  (lipid particle)
   Genes: RHTO_00361

442. DAG lipase (1-18:3, 2-18:2), lipid particle (t_1045)
   diglyceride (1-18:3, 2-18:2) + H2O => linoleate + 1-monoglyceride (18:3) + H+  (lipid particle)
   Genes: RHTO_00361

443. diglyceride (1-18:3, 2-18:2) transport, cytoplasm-lipid particle (t_1099)
   diglyceride (1-18:3, 2-18:2) [cytoplasm] <=> diglyceride (1-18:3, 2-18:2) [lipid particle]

444. TAG (1-18:3, 2-18:2, 3-18:2) transport, ER membrane-lipid particle (t_1181)
   triglyceride (1-18:3, 2-18:2, 3-18:2) [endoplasmic reticulum membrane] <=> triglyceride (1-18:3, 2-18:2, 3-18:2) [lipid particle]

445. TAG (1-18:3, 2-18:2, 3-18:1) transport, ER membrane-lipid particle (t_1178)
   triglyceride (1-18:3, 2-18:2, 3-18:1) [endoplasmic reticulum membrane] <=> triglyceride (1-18:3, 2-18:2, 3-18:1) [lipid particle]

446. TAG (1-18:3, 2-18:2, 3-18:0) transport, ER membrane-lipid particle (t_1172)
   triglyceride (1-18:3, 2-18:2, 3-18:0) [endoplasmic reticulum membrane] <=> triglyceride (1-18:3, 2-18:2, 3-18:0) [lipid particle]

447. PC (1-16:0, 2-18:1) diacylglycerol (1-16:0, 2-18:3) acyltransferase, ER membrane (t_0753)
   diglyceride (1-16:0, 2-18:3) + phosphatidylcholine (1-16:0, 2-18:1) <=> triglyceride (1-16:0, 2-18:3, 3-16:0) + 1-acylglycerophosphocholine (18:1)  (endoplasmic reticulum membrane)
   Genes: RHTO_01945

448. PE (1-16:0, 2-18:1) diacylglycerol (1-16:0, 2-18:3) acyltransferase, ER membrane (t_0706)
   diglyceride (1-16:0, 2-18:3) + phosphatidylethanolamine (1-16:0, 2-18:1) <=> triglyceride (1-16:0, 2-18:3, 3-16:0) + 1-acylglycerophosphoethanolamine (18:1)  (endoplasmic reticulum membrane)
   Genes: RHTO_01945

449. PE (1-16:0, 2-18:2) diacylglycerol (1-16:0, 2-18:3) acyltransferase, ER membrane (t_0729)
   diglyceride (1-16:0, 2-18:3) + phosphatidylethanolamine (1-16:0, 2-18:2) <=> triglyceride (1-16:0, 2-18:3, 3-16:0) + 1-acylglycerophosphoethanolamine (18:2)  (endoplasmic reticulum membrane)
   Genes: RHTO_01945

450. PE (1-16:0, 2-18:3) diacylglycerol (1-16:0, 2-18:3) acyltransferase, ER membrane (t_0741)
   diglyceride (1-16:0, 2-18:3) + phosphatidylethanolamine (1-16:0, 2-18:3) <=> triglyceride (1-16:0, 2-18:3, 3-16:0) + 1-acylglycerophosphoethanolamine (18:3)  (endoplasmic reticulum membrane)
   Genes: RHTO_01945

451. PC (1-16:0, 2-18:2) diacylglycerol (1-16:0, 2-18:3) acyltransferase, ER membrane (t_0776)
   diglyceride (1-16:0, 2-18:3) + phosphatidylcholine (1-16:0, 2-18:2) <=> triglyceride (1-16:0, 2-18:3, 3-16:0) + 1-acylglycerophosphocholine (18:2)  (endoplasmic reticulum membrane)
   Genes: RHTO_01945

452. PC (1-16:0, 2-18:3) diacylglycerol (1-16:0, 2-18:3) acyltransferase, ER membrane (t_0788)
   diglyceride (1-16:0, 2-18:3) + phosphatidylcholine (1-16:0, 2-18:3) <=> triglyceride (1-16:0, 2-18:3, 3-16:0) + 1-acylglycerophosphocholine (18:3)  (endoplasmic reticulum membrane)
   Genes: RHTO_01945

453. TAG (1-16:0, 2-18:3, 3-16:0) transport, ER membrane-lipid particle (t_1165)
   triglyceride (1-16:0, 2-18:3, 3-16:0) [endoplasmic reticulum membrane] <=> triglyceride (1-16:0, 2-18:3, 3-16:0) [lipid particle]

454. TAG lipase (1-16:0, 2-18:3, 3-16:0), lipid particle (t_1015)
   triglyceride (1-16:0, 2-18:3, 3-16:0) + H2O => diglyceride (1-16:0, 2-18:3) + H+ + palmitate  (lipid particle)
   Genes: RHTO_00361

455. diacylglycerol acyltransferase (1-16:0, 2-18:3, 3-16:0), lipid particle (t_0263)
   diglyceride (1-16:0, 2-18:3) + palmitoyl-CoA => triglyceride (1-16:0, 2-18:3, 3-16:0) + CoA  (lipid particle)
   Genes: RHTO_01962

456. DAG lipase (1-16:0, 2-18:3), lipid particle (t_1046)
   diglyceride (1-16:0, 2-18:3) + H2O => linolenate + H+ + 1-monoglyceride (16:0)  (lipid particle)
   Genes: RHTO_00361

457. fatty-acid--CoA ligase (linolenoyl-CoA), lipid particle (t_1083)
   linolenate + CoA + ATP => linolenoyl-CoA + diphosphate + AMP  (lipid particle)
   Genes: RHTO_00058 or RHTO_04350

458. glycerol-3-phosphate acyltransferase (18:3), lipid particle (t_0187)
   linolenoyl-CoA + glycerol 3-phosphate => 1-acyl-sn-glycerol 3-phosphate (18:3) + CoA  (lipid particle)
   Genes: RHTO_04314

459. 1-acyl-sn-glycerol-3-phosphate acyltransferase (1-18:3, 2-18:1), lipid particle (t_0206)
   1-acyl-sn-glycerol 3-phosphate (18:3) + oleoyl-CoA => phosphatidate (1-18:3, 2-18:1) + CoA  (lipid particle)
   Genes: RHTO_06718

460. phosphatidate (1-18:3, 2-18:1) transport, lipid particle-ER membrane (t_1207)
   phosphatidate (1-18:3, 2-18:1) [lipid particle] <=> phosphatidate (1-18:3, 2-18:1) [endoplasmic reticulum membrane]

461. PA phosphatase (1-18:3, 2-18:1), ER membrane (t_0215)
   phosphatidate (1-18:3, 2-18:1) + H2O => diglyceride (1-18:3, 2-18:1) + phosphate  (endoplasmic reticulum membrane)
   Genes: RHTO_04894

462. diacylglycerol acyltransferase (1-18:3, 2-18:1, 3-16:0), ER membrane (t_0233)
   diglyceride (1-18:3, 2-18:1) + palmitoyl-CoA => triglyceride (1-18:3, 2-18:1, 3-16:0) + CoA  (endoplasmic reticulum membrane)
   Genes: RHTO_00726 or RHTO_01962

463. diacylglycerol acyltransferase (1-18:3, 2-18:1, 3-18:0), ER membrane (t_0242)
   diglyceride (1-18:3, 2-18:1) + stearoyl-CoA => triglyceride (1-18:3, 2-18:1, 3-18:0) + CoA  (endoplasmic reticulum membrane)
   Genes: RHTO_00726 or RHTO_01962

464. PE (1-18:0, 2-18:1) diacylglycerol (1-18:3, 2-18:1) acyltransferase, ER membrane (t_0710)
   diglyceride (1-18:3, 2-18:1) + phosphatidylethanolamine (1-18:0, 2-18:1) <=> triglyceride (1-18:3, 2-18:1, 3-18:0) + 1-acylglycerophosphoethanolamine (18:1)  (endoplasmic reticulum membrane)
   Genes: RHTO_01945

465. PC (1-18:0, 2-18:1) diacylglycerol (1-18:3, 2-18:1) acyltransferase, ER membrane (t_0757)
   diglyceride (1-18:3, 2-18:1) + phosphatidylcholine (1-18:0, 2-18:1) <=> triglyceride (1-18:3, 2-18:1, 3-18:0) + 1-acylglycerophosphocholine (18:1)  (endoplasmic reticulum membrane)
   Genes: RHTO_01945

466. PC (1-16:0, 2-18:1) diacylglycerol (1-18:0, 2-18:3) acyltransferase, ER membrane (t_0754)
   diglyceride (1-18:0, 2-18:3) + phosphatidylcholine (1-16:0, 2-18:1) <=> triglyceride (1-18:0, 2-18:3, 3-16:0) + 1-acylglycerophosphocholine (18:1)  (endoplasmic reticulum membrane)
   Genes: RHTO_01945

467. PE (1-16:0, 2-18:1) diacylglycerol (1-18:0, 2-18:3) acyltransferase, ER membrane (t_0707)
   diglyceride (1-18:0, 2-18:3) + phosphatidylethanolamine (1-16:0, 2-18:1) <=> triglyceride (1-18:0, 2-18:3, 3-16:0) + 1-acylglycerophosphoethanolamine (18:1)  (endoplasmic reticulum membrane)
   Genes: RHTO_01945

468. PE (1-16:0, 2-18:2) diacylglycerol (1-18:0, 2-18:3) acyltransferase, ER membrane (t_0730)
   diglyceride (1-18:0, 2-18:3) + phosphatidylethanolamine (1-16:0, 2-18:2) <=> triglyceride (1-18:0, 2-18:3, 3-16:0) + 1-acylglycerophosphoethanolamine (18:2)  (endoplasmic reticulum membrane)
   Genes: RHTO_01945

469. PE (1-16:0, 2-18:3) diacylglycerol (1-18:0, 2-18:3) acyltransferase, ER membrane (t_0742)
   diglyceride (1-18:0, 2-18:3) + phosphatidylethanolamine (1-16:0, 2-18:3) <=> triglyceride (1-18:0, 2-18:3, 3-16:0) + 1-acylglycerophosphoethanolamine (18:3)  (endoplasmic reticulum membrane)
   Genes: RHTO_01945

470. PC (1-16:0, 2-18:2) diacylglycerol (1-18:0, 2-18:3) acyltransferase, ER membrane (t_0777)
   diglyceride (1-18:0, 2-18:3) + phosphatidylcholine (1-16:0, 2-18:2) <=> triglyceride (1-18:0, 2-18:3, 3-16:0) + 1-acylglycerophosphocholine (18:2)  (endoplasmic reticulum membrane)
   Genes: RHTO_01945

471. PC (1-16:0, 2-18:3) diacylglycerol (1-18:0, 2-18:3) acyltransferase, ER membrane (t_0789)
   diglyceride (1-18:0, 2-18:3) + phosphatidylcholine (1-16:0, 2-18:3) <=> triglyceride (1-18:0, 2-18:3, 3-16:0) + 1-acylglycerophosphocholine (18:3)  (endoplasmic reticulum membrane)
   Genes: RHTO_01945

472. TAG (1-18:0, 2-18:3, 3-16:0) transport, ER membrane-lipid particle (t_1166)
   triglyceride (1-18:0, 2-18:3, 3-16:0) [endoplasmic reticulum membrane] <=> triglyceride (1-18:0, 2-18:3, 3-16:0) [lipid particle]

473. TAG lipase (1-18:0, 2-18:3, 3-16:0), lipid particle (t_1016)
   triglyceride (1-18:0, 2-18:3, 3-16:0) + H2O => diglyceride (1-18:0, 2-18:3) + H+ + palmitate  (lipid particle)
   Genes: RHTO_00361

474. diacylglycerol acyltransferase (1-18:0, 2-18:3, 3-16:0), lipid particle (t_0264)
   diglyceride (1-18:0, 2-18:3) + palmitoyl-CoA => triglyceride (1-18:0, 2-18:3, 3-16:0) + CoA  (lipid particle)
   Genes: RHTO_01962

475. diacylglycerol acyltransferase (1-18:0, 2-18:3, 3-18:0), lipid particle (t_0271)
   diglyceride (1-18:0, 2-18:3) + stearoyl-CoA => triglyceride (1-18:0, 2-18:3, 3-18:0) + CoA  (lipid particle)
   Genes: RHTO_01962

476. TAG lipase (1-18:0, 2-18:3, 3-18:0), lipid particle (t_1025)
   triglyceride (1-18:0, 2-18:3, 3-18:0) + H2O => diglyceride (1-18:0, 2-18:3) + H+ + stearate  (lipid particle)
   Genes: RHTO_00361

477. DAG lipase (1-18:0, 2-18:3), lipid particle (t_1047)
   diglyceride (1-18:0, 2-18:3) + H2O => linolenate + H+ + 1-monoglyceride (18:0)  (lipid particle)
   Genes: RHTO_00361

478. diglyceride (1-18:0, 2-18:3) transport, cytoplasm-lipid particle (t_1101)
   diglyceride (1-18:0, 2-18:3) [cytoplasm] <=> diglyceride (1-18:0, 2-18:3) [lipid particle]

479. TAG (1-18:0, 2-18:3, 3-18:0) transport, ER membrane-lipid particle (t_1173)
   triglyceride (1-18:0, 2-18:3, 3-18:0) [endoplasmic reticulum membrane] <=> triglyceride (1-18:0, 2-18:3, 3-18:0) [lipid particle]

480. PC (1-16:0, 2-18:3) diacylglycerol (1-18:3, 2-18:3) acyltransferase, ER membrane (t_0790)
   diglyceride (1-18:3, 2-18:3) + phosphatidylcholine (1-16:0, 2-18:3) <=> triglyceride (1-18:3, 2-18:3, 3-16:0) + 1-acylglycerophosphocholine (18:3)  (endoplasmic reticulum membrane)
   Genes: RHTO_01945

481. PE (1-16:0, 2-18:1) diacylglycerol (1-18:3, 2-18:3) acyltransferase, ER membrane (t_0708)
   diglyceride (1-18:3, 2-18:3) + phosphatidylethanolamine (1-16:0, 2-18:1) <=> triglyceride (1-18:3, 2-18:3, 3-16:0) + 1-acylglycerophosphoethanolamine (18:1)  (endoplasmic reticulum membrane)
   Genes: RHTO_01945

482. PE (1-16:0, 2-18:2) diacylglycerol (1-18:3, 2-18:3) acyltransferase, ER membrane (t_0731)
   diglyceride (1-18:3, 2-18:3) + phosphatidylethanolamine (1-16:0, 2-18:2) <=> triglyceride (1-18:3, 2-18:3, 3-16:0) + 1-acylglycerophosphoethanolamine (18:2)  (endoplasmic reticulum membrane)
   Genes: RHTO_01945

483. PE (1-16:0, 2-18:3) diacylglycerol (1-18:3, 2-18:3) acyltransferase, ER membrane (t_0743)
   diglyceride (1-18:3, 2-18:3) + phosphatidylethanolamine (1-16:0, 2-18:3) <=> triglyceride (1-18:3, 2-18:3, 3-16:0) + 1-acylglycerophosphoethanolamine (18:3)  (endoplasmic reticulum membrane)
   Genes: RHTO_01945

484. PC (1-16:0, 2-18:1) diacylglycerol (1-18:3, 2-18:3) acyltransferase, ER membrane (t_0755)
   diglyceride (1-18:3, 2-18:3) + phosphatidylcholine (1-16:0, 2-18:1) <=> triglyceride (1-18:3, 2-18:3, 3-16:0) + 1-acylglycerophosphocholine (18:1)  (endoplasmic reticulum membrane)
   Genes: RHTO_01945

485. PC (1-16:0, 2-18:2) diacylglycerol (1-18:3, 2-18:3) acyltransferase, ER membrane (t_0778)
   diglyceride (1-18:3, 2-18:3) + phosphatidylcholine (1-16:0, 2-18:2) <=> triglyceride (1-18:3, 2-18:3, 3-16:0) + 1-acylglycerophosphocholine (18:2)  (endoplasmic reticulum membrane)
   Genes: RHTO_01945

486. TAG (1-18:3, 2-18:3, 3-16:0) transport, ER membrane-lipid particle (t_1167)
   triglyceride (1-18:3, 2-18:3, 3-16:0) [endoplasmic reticulum membrane] <=> triglyceride (1-18:3, 2-18:3, 3-16:0) [lipid particle]

487. TAG lipase (1-18:3, 2-18:3, 3-16:0), lipid particle (t_1017)
   triglyceride (1-18:3, 2-18:3, 3-16:0) + H2O => diglyceride (1-18:3, 2-18:3) + H+ + palmitate  (lipid particle)
   Genes: RHTO_00361

488. diacylglycerol acyltransferase (1-18:3, 2-18:3, 3-16:0), lipid particle (t_0265)
   diglyceride (1-18:3, 2-18:3) + palmitoyl-CoA => triglyceride (1-18:3, 2-18:3, 3-16:0) + CoA  (lipid particle)
   Genes: RHTO_01962

489. diacylglycerol acyltransferase (1-18:3, 2-18:3, 3-18:0), lipid particle (t_0272)
   diglyceride (1-18:3, 2-18:3) + stearoyl-CoA => triglyceride (1-18:3, 2-18:3, 3-18:0) + CoA  (lipid particle)
   Genes: RHTO_01962

490. TAG lipase (1-18:3, 2-18:3, 3-18:0), lipid particle (t_1026)
   triglyceride (1-18:3, 2-18:3, 3-18:0) + H2O => diglyceride (1-18:3, 2-18:3) + H+ + stearate  (lipid particle)
   Genes: RHTO_00361

491. diacylglycerol acyltransferase (1-18:3, 2-18:3, 3-18:1), lipid particle (t_0277)
   diglyceride (1-18:3, 2-18:3) + oleoyl-CoA => triglyceride (1-18:3, 2-18:3, 3-18:1) + CoA  (lipid particle)
   Genes: RHTO_01962

492. TAG lipase (1-18:3, 2-18:3, 3-18:1), lipid particle (t_1032)
   triglyceride (1-18:3, 2-18:3, 3-18:1) + H2O => diglyceride (1-18:3, 2-18:3) + H+ + oleate  (lipid particle)
   Genes: RHTO_00361

493. diacylglycerol acyltransferase (1-18:3, 2-18:3, 3-18:2), lipid particle (t_0280)
   linoleoyl-CoA + diglyceride (1-18:3, 2-18:3) => triglyceride (1-18:3, 2-18:3, 3-18:2) + CoA  (lipid particle)
   Genes: RHTO_01962

494. TAG lipase (1-18:3, 2-18:3, 3-18:2), lipid particle (t_1035)
   triglyceride (1-18:3, 2-18:3, 3-18:2) + H2O => linoleate + diglyceride (1-18:3, 2-18:3) + H+  (lipid particle)
   Genes: RHTO_00361

495. diacylglycerol acyltransferase (1-18:3, 2-18:3, 3-18:3), lipid particle (t_0281)
   linolenoyl-CoA + diglyceride (1-18:3, 2-18:3) => triglyceride (1-18:3, 2-18:3, 3-18:3) + CoA  (lipid particle)
   Genes: RHTO_01962

496. TAG lipase (1-18:3, 2-18:3, 3-18:3), lipid particle (t_1036)
   triglyceride (1-18:3, 2-18:3, 3-18:3) + H2O => linolenate + diglyceride (1-18:3, 2-18:3) + H+  (lipid particle)
   Genes: RHTO_00361

497. DAG lipase (1-18:3, 2-18:3), lipid particle (t_1048)
   diglyceride (1-18:3, 2-18:3) + H2O => linolenate + 1-monoglyceride (18:3) + H+  (lipid particle)
   Genes: RHTO_00361

498. diglyceride (1-18:3, 2-18:3) transport, cytoplasm-lipid particle (t_1102)
   diglyceride (1-18:3, 2-18:3) [cytoplasm] <=> diglyceride (1-18:3, 2-18:3) [lipid particle]

499. TAG (1-18:3, 2-18:3, 3-18:3) transport, ER membrane-lipid particle (t_1183)
   triglyceride (1-18:3, 2-18:3, 3-18:3) [endoplasmic reticulum membrane] <=> triglyceride (1-18:3, 2-18:3, 3-18:3) [lipid particle]

500. TAG (1-18:3, 2-18:3, 3-18:2) transport, ER membrane-lipid particle (t_1182)
   triglyceride (1-18:3, 2-18:3, 3-18:2) [endoplasmic reticulum membrane] <=> triglyceride (1-18:3, 2-18:3, 3-18:2) [lipid particle]

501. TAG (1-18:3, 2-18:3, 3-18:1) transport, ER membrane-lipid particle (t_1179)
   triglyceride (1-18:3, 2-18:3, 3-18:1) [endoplasmic reticulum membrane] <=> triglyceride (1-18:3, 2-18:3, 3-18:1) [lipid particle]